EXOSC10 (Homo sapiens): relations recorded in Comparative Toxicogenomics Database
Pathway Commons computed the links between genes from records about chemicals. Many just mean that two genes share a chemical or a treatment in the cited papers.

EXOSC10 has its state changed by OGA.
EXOSC10 is affected by 5-fluorouracil [PMID 18567802]; CGP 52608 [PMID 28238834]; Resveratrol [PMID 25352548]; all-trans-retinoic acid [PMID 33167477]; aristolochic acid A [PMID 33212167]; benzo[a]pyrene [PMID 27901495]; bisphenol A [PMID 29275510, 31601247, 32528016, 33221593, 37567409]; cyclosporin A [PMID 25562108]; enzyme inhibitor [PMID 23301498]; fulvestrant [PMID 31601247]; hydrogen peroxide [PMID 21179406]; ivermectin [PMID 32959892]; menadione [PMID 20044591]; ribonucleotide; trichostatin A [PMID 28542535]; valproic acid [PMID 23179753, 27188386]; vorinostat [PMID 22083351].
EXOSC10 is in a complex with KHSRP; RORA.